Relations of Homo sapiens ROBO1 in Comparative Toxicogenomics Database, through Pathway Commons
Pathway Commons computed the links between genes from records about chemicals. Many just mean that two genes share a chemical or a treatment in the cited papers.

ROBO1 has its expression controlled by NOG [PMID 27188386].
ROBO1 is affected by 17beta-estradiol [PMID 20660070]; 2,3,7,8-tetrachlorodibenzodioxine [PMID 20106945, 21632981, 26290441, 32109520]; 4,4'-sulfonyldiphenol [PMID 31601247]; 5-aza-2'-deoxycytidine [PMID 17671114]; Aflatoxin B2 alpha [PMID 30157460]; Arsenic [PMID 25304211]; Arsenic Trioxide [PMID 15725085]; FR900359 [PMID 37730182]; S-(1,2-dichlorovinyl)-L-cysteine [PMID 35811015]; aflatoxin B1 [PMID 19770486, 22100608, 27153756]; all-trans-retinoic acid [PMID 21934132]; aristolochic acid A [PMID 30381256, 33212167]; atrazine [PMID 18585445]; benzo[a]pyrene [PMID 19770486, 20106945, 21632981, 27901495, 34015484]; benzo[a]pyrene diol epoxide I [PMID 19150397]; benzo[e]pyrene [PMID 30157460]; bisphenol A [PMID 28505145, 31601247]; caffeine [PMID 35688186]; copper(II) sulfate [PMID 19549813]; crocidolite asbestos [PMID 29523930]; dicrotophos [PMID 28302478]; diethylstilbestrol [PMID 36621641]; dorsomorphin [PMID 27188386]; doxorubicin [PMID 29803840]; entinostat [PMID 26272509, 27188386].
ROBO1 is affected by ethyl methanesulfonate [PMID 23649840]; fulvestrant [PMID 31601247]; lead(0) [PMID 19921347]; leflunomide [PMID 28988120]; lipopolysaccharide [PMID 35811015]; methapyrilene [PMID 30157460]; methyl methanesulfonate [PMID 23649840, 26011545]; nickel dichloride [PMID 17312168]; paracetamol [PMID 17562736, 22230336, 25458485, 29067470, 33387578]; permethrin [PMID 37047231]; phenylmercury acetate [PMID 26272509, 27188386]; progesterone [PMID 20660070]; quercetin [PMID 21632981, 35688186]; rotenone [PMID 33512557]; sodium arsenite [PMID 12760830]; sunitinib [PMID 31533062]; tebufenpyrad [PMID 33512557]; testosterone [PMID 33359661]; trichostatin A [PMID 24935251]; valproic acid [PMID 25979313].